EC 5.3.1.27: 6-phospho-3-hexuloisomerase (BRENDA)
Reaction: D-arabino-hex-3-ulose 6-phosphate = D-fructose 6-phosphate
Class: Isomerases > Intramolecular oxidoreductases > Interconverting aldoses and ketoses, and related compounds
Synonyms: 3-hexulose-6-phosphate isomerase, 6-phospho-3-hexuloisomerase, PHI, phospho-3-hexuloisomerase, YckF, [acyl-carrier protein]:acetate ligase
BRENDA pathways: pentose phosphate pathway; ribulose monophosphate pathway
KEGG pathways: Methane metabolism; Microbial metabolism in diverse environments
MetaCyc pathways: formaldehyde assimilation II (assimilatory RuMP Cycle); formaldehyde oxidation I; pentose phosphate pathway (oxidative branch) II

Protein in Methylococcus capsulatus: grown on methane [Ferenci 1974]; studied in [Yurimoto 2009]
Natural substrates and products in Methylococcus capsulatus: D-arabino-hex-3-ulose 6-phosphate -> D-fructose 6-phosphate [Yurimoto 2009]
Substrates and products in Methylococcus capsulatus: D-arabino-3-hexulose 6-phosphate <=> D-fructose 6-phosphate [Ferenci 1974]; D-fructose 6-phosphate <=> D-arabino-3-hexulose 6-phosphate [Ferenci 1974]; enzyme is specific for substrates D-arabino-3-hexulose 6-phosphate and D-fructose 6-phosphate [Ferenci 1974]; no substrate: D-ribulose 5-phosphate, D-xylulose 5-phosphate or D-allulose 6-phosphate [Ferenci 1974]
Metals and ions in Methylococcus capsulatus: no requirement for divalent cations [Ferenci 1974]
Inhibitors (-) in Methylococcus capsulatus: Co2+ (1 mM, 35% residual activity) [Ferenci 1974]; Cu2+ (1 mM, 8% residual activity) [Ferenci 1974]; Mg2+ (5 mM, 30% loss of activity) [Ferenci 1974]; at 1 mm sugar phosphate concentration, D-allulose 6-phosphate, D-fructose 6-phosphate, 6-phospho-D-gluconate, D-ribulose 5-phosphate, D-xylulose 5-phosphate, D-erythrose 4-phosphate and glyceraldehyde 3-phosphate do not affect the isomerase activity [Ferenci 1974]; Ni2+ (1 mM, 14% residual activity) [Ferenci 1974]; Zn2+ (1 mM, 40% residual activity) [Ferenci 1974]
KM in Methylococcus capsulatus: 0.1 mM for D-arabino-3-hexulose 6-phosphate (30°C, pH 7.0) [Ferenci 1974]; 1.1 mM for D-fructose 6-phosphate (30°C, pH 7.0) [Ferenci 1974]
Specific activity in Methylococcus capsulatus: 1560 µmol/min/mg (30°C, pH 7.0) [Ferenci 1974]
Function in Methylococcus capsulatus: physiological function (6-phospho-3-hexuloisomerase is a key enzyme catalyzing key exergonic reactions of the formaldehyde-fixing reaction and the isomerization of sugar phosphate in the ribulose monophosphate pathway) [Yurimoto 2009]
Molecular weight in Methylococcus capsulatus: 67000 Da (gel filtration) [Ferenci 1974]
pH optimum in Methylococcus capsulatus: 8.3 [Ferenci 1974]
Thermal stability in Methylococcus capsulatus: 60 °C (10 min, complete loss of activity) [Ferenci 1974]
Storage in Methylococcus capsulatus: -15°C, l0 mM-Tris-HCI, 1 mM-EDTA buffer, pH 7.5, stable for 4 months [Ferenci 1974]; 0-4°C, l0 mM-Tris-HCI, 1 mM-EDTA buffer, pH 7.5, stable for 4 months [Ferenci 1974]
Names used in Methylococcus capsulatus: 6-phospho-3-hexuloisomerase [Yurimoto 2009]; PHI [Yurimoto 2009]

Protein in Bacillus subtilis: hxlB (P42404) [Taylor 2001, Witthoff 2015, Lessmeier 2015]; concomitant induction of 3-hexulose 6-phosphate synthase and 6-phospho-3-hexuloisomerase by formaldehyde [Yasueda 1999]; studied in [Yurimoto 2009]
Natural substrates and products in Bacillus subtilis: D-arabino-hex-3-ulose 6-phosphate -> D-fructose 6-phosphate [Yurimoto 2009]
Substrates and products in Bacillus subtilis: D-arabino-hex-3-ulose 6-phosphate -> D-fructose 6-phosphate [Taylor 2001]
Activators (+) in Bacillus subtilis: formaldehyde (concomitant induction of 3-hexulose 6-phosphate synthase and 6-phospho-3-hexuloisomerase by formaldehyde) [Yasueda 1999]; no induction by by methanol, formate, or methylamine [Yasueda 1999]
Function in Bacillus subtilis: physiological function (6-phospho-3-hexuloisomerase is a key enzyme catalyzing key exergonic reactions of the formaldehyde-fixing reaction and the isomerization of sugar phosphate in the ribulose monophosphate pathway) [Yurimoto 2009]
Variants in Bacillus subtilis: gene disruption causes moderate sensitivity to formaldehyde [Yasueda 1999]
Crystal structure in Bacillus subtilis: diffraction to 1.7 A, space group P6522 or P6122 [Taylor 2001]
Cloning in Bacillus subtilis: expression in Escherichia coli [Taylor 2001]; expression in Corynebacterium glutamicum [Witthoff 2015]
Application in Bacillus subtilis: synthesis (engineering of Corynebacterium glutamicum toward the utilization of methanol as an auxiliary carbon source in a sugar-based medium by heterologous expression of a methanol dehydrogenase from Bacillus methanolicus, and implementation of 3-hexulose-6-phosphate synthase and 6-phospho-3-hexuloisomerasehe of Bacillus subtilis. The recombinant strain shows an average methanol consumption rate of 1.7 mM/h in a glucose-methanol medium, and the culture grows to a higher cell density than in medium without methanol) [Witthoff 2015]; synthesis (engineering of a strain of Corynebacterium glutamicum, which is able to produce the polyamide building block cadaverine as non-native product, for coutilization of methanol by expression of the gene encoding NAD+-dependent methanol dehydrogenase (Mdh) from Bacillus methanolicus, deletion of the endogenous aldehyde dehydrogenase genes Ald and FadH and expression of genes for hexulose-6-phosphate synthase and 6-phospho-3-hexuloisomerase of the ribulose monophosphate pathway. Growth with methanol as sole carbon source is not observed, but in vivo activity of the ribulose monophosphate pathway) [Lessmeier 2015]
Names used in Bacillus subtilis: YckF [Taylor 2001, Witthoff 2015]; 6-phospho-3-hexuloisomerase [Yurimoto 2009]; PHI [Yurimoto 2009]; HxlB [Witthoff 2015]

Protein in Mycobacterium gastri: rmpB (Q9LBW5) [Orita 2007]; studied in [Yurimoto 2009, Song 2010]
Natural substrates and products in Mycobacterium gastri: D-arabino-hex-3-ulose 6-phosphate -> D-fructose 6-phosphate [Yurimoto 2009]
Substrates and products in Mycobacterium gastri: D-arabino-3-hexulose 6-phosphate -> D-fructose 6-phosphate [Orita 2007]; D-arabino-3-hexulose 6-phosphate => D-fructose-6-phosphate [Song 2010]
Specific activity in Mycobacterium gastri: 154 µmol/min/mg (3-hexulose-6-phosphate synthase/6-phospho-3-hexuloisomerasefusion enzyme, 30°C) [Orita 2007]; 563 µmol/min/mg (6-phospho-3-hexuloisomerase, 30°C) [Orita 2007]
Function in Mycobacterium gastri: physiological function (6-phospho-3-hexuloisomerase is a key enzyme catalyzing key exergonic reactions of the formaldehyde-fixing reaction and the isomerization of sugar phosphate in the ribulose monophosphate pathway) [Yurimoto 2009]
Variants in Mycobacterium gastri: fusion gene construct of 3-hexulose-6-phosphate synthase and 6-phospho-3-hexuloisomerase. The gene product of 3-hexulose-6-phosphate synthase /6-phospho-3-hexuloisomerase exhibits both activities at room temperature and catalyzes the sequential reactions more efficiently than a simple mixture of the individual enzymes. The gene product of 6-phospho-3-hexuloisomerase /3-hexulose-6-phosphate synthase fails to display any enzyme activity. Escherichia coli strains harboring the 3-hexulose-6-phosphate synthase /6-phospho-3-hexuloisomerase gene consume formaldehyde more efficiently and exhibited better growth in a formaldehyde containing medium than the host strain [Orita 2007]
Subunits in Mycobacterium gastri: x * 42000, recombinant 3-hexulose-6-phosphate synthase /6-phospho-3-hexuloisomerasefusion enzyme [Orita 2007]; tetramer (4 * 21000, SDS-PAGE, recombinant 6-phospho-3-hexuloisomerase) [Orita 2007]
Molecular weight in Mycobacterium gastri: 21000 Da (4 * 21000, SDS-PAGE, recombinant 6-phospho-3-hexuloisomerase) [Orita 2007]; 42000 Da (x * 42000, recombinant 3-hexulose-6-phosphate synthase /6-phospho-3-hexuloisomerasefusion enzyme) [Orita 2007]; 94000 Da (gel filtration, recombinant 6-phospho-3-hexuloisomerase) [Orita 2007]
Temperature optimum in Mycobacterium gastri: 30 °C (both recombinant 6-phospho-3-hexuloisomerase and 3-hexulose-6-phosphate synthase /6-phospho-3-hexuloisomerase fusion enzyme) [Orita 2007]
Cloning in Mycobacterium gastri: a 3-hexulose-6-phosphate synthase/6-phosphate-3-hexuloisomerase fusion protein is expressed in chloroplasts of geranium (Pelargonium sp. Frensham) [Song 2010]
Names used in Mycobacterium gastri: 6-phospho-3-hexuloisomerase [Yurimoto 2009]; PHI [Yurimoto 2009, Song 2010]

Protein in Pyrococcus horikoshii: PH1938 (O59601) (bifunctional 3-hexulose 6-phosphate synthase/6-phospho-3-hexuloisomerase, constitutive expression) [Orita 2005]; studied in [Yurimoto 2009]
Natural substrates and products in Pyrococcus horikoshii: D-arabino-hex-3-ulose 6-phosphate -> D-fructose 6-phosphate [Yurimoto 2009]
Function in Pyrococcus horikoshii: physiological function (6-phospho-3-hexuloisomerase is a key enzyme catalyzing key exergonic reactions of the formaldehyde-fixing reaction and the isomerization of sugar phosphate in the ribulose monophosphate pathway) [Yurimoto 2009]
Variants in Pyrococcus horikoshii: expression of the full-length gene encoding the hybrid enzyme 3-hexulose 6-phosphate synthase/6-phospho-3-hexuloisomerase, the sequence corresponding to the 3-hexulose 6-phosphate synthase region, and the sequence corresponding to the 6-phospho-3-hexuloisomerase region produces active enzymes in Escherichia coli. The bifunctional enzyme catalyzes the sequential reaction much more efficiently than a mixture of the isolated domains [Orita 2005]
Subunits in Pyrococcus horikoshii: tetramer (4 * 47000, SDS-PAGE, bifunctional enzyme, 4 * 21000, SDS-PAGE, and 4 * 21475, calculated, separately expressed 6-phospho-3-hexuloisomerase domain) [Orita 2005]
Molecular weight in Pyrococcus horikoshii: 21000 Da (4 * 47000, SDS-PAGE, bifunctional enzyme, 4 * 21000, SDS-PAGE, and 4 * 21475, calculated, separately expressed 6-phospho-3-hexuloisomerase domain) [Orita 2005]; 21475 Da (4 * 47000, SDS-PAGE, bifunctional enzyme, 4 * 21000, SDS-PAGE, and 4 * 21475, calculated, separately expressed 6-phospho-3-hexuloisomerase domain) [Orita 2005]; 47000 Da (4 * 47000, SDS-PAGE, bifunctional enzyme, 4 * 21000, SDS-PAGE, and 4 * 21475, calculated, separately expressed 6-phospho-3-hexuloisomerase domain) [Orita 2005]; 75000 Da (separately expressed 6-phospho-3-hexuloisomerase domain) [Orita 2005]; 162000 Da (gel filtration, bifunctional enzyme) [Orita 2005]
Temperature optimum in Pyrococcus horikoshii: 60 °C (separately expressed 6-phospho-3-hexuloisomerase domain) [Orita 2005]; 80-85 °C (bifunctional enzyme) [Orita 2005]
Thermal stability in Pyrococcus horikoshii: 90 °C (half-life above 90 min, bifunctional enzyme. Half-life below 5 min, separately expressed 6-phospho-3-hexuloisomerase domain) [Orita 2005]
Cloning in Pyrococcus horikoshii: expression in Escherichia coli [Orita 2005]
Names used in Pyrococcus horikoshii: 6-phospho-3-hexuloisomerase [Yurimoto 2009]; PHI [Yurimoto 2009]

Protein in Methylotuvimicrobium alcaliphilum: hpi1 (G4T0K4), hpsi2 (G4T2U5) (hpsi2 (G4T2U5): hexulose-6-phosphate synthase, activity of EC 4.1.2.43, and isomerase) [Rozova 2017]
Function in Methylotuvimicrobium alcaliphilum: physiological function (3-hexulose-6-phosphate synthase (HPS) and 6-phospho-3-hexulose isomerase (PHI) are encoded by the genes Hps and Phi and the fused gene Hps-Phi (Hpsi2). Both 3-hexulose-6-phosphate synthase plus 6-phospho-3-hexulose isomerase and the fused gene product catalyze formation of fructose 6-phosphate from formaldehyde and ribulose 5-phosphate with activities of 172 and 22 U/mg, respectively. the fusion protein Hpsi2 does not show isomerase activity, but the sequences corresponding to its HPS and PHI regions, when expressed separately, produce active enzymes) [Rozova 2017]; physiological function (3-hexulose-6-phosphate synthase (HPS) and 6-phospho-3-hexulose isomerase (PHI) are encoded by the genes Hps and Phi and the fused gene Hps-Phi. Both 3-hexulose-6-phosphate synthase plus 6-phospho-3-hexulose isomerase and the fused gene product catalyze formation of fructose 6-phosphate from formaldehyde and ribulose 5-phosphate with activities of 172 and 22 U/mg, respectively) [Rozova 2017]
Subunits in Methylotuvimicrobium alcaliphilum: dimer (2 * 20000, SDS-PAGE, 2 * 19200, calculated from sequence) [Rozova 2017]; dimer (2 * 40000, SDS-PAGE, 2 * 41900, calculated from sequence) [Rozova 2017]
Molecular weight in Methylotuvimicrobium alcaliphilum: 40000 Da (PAGE) [Rozova 2017]; 70000 Da (PAGE) [Rozova 2017]
Cloning in Methylotuvimicrobium alcaliphilum: expression in Escherichia coli [Rozova 2017]
Names used in Methylotuvimicrobium alcaliphilum: Hpi1 [Rozova 2017]; Hpsi2 [Rozova 2017]; PHI [Rozova 2017]

Protein in uncultured bacterium: studied in [Kato 1977]
Substrates and products in uncultured bacterium: D-arabino-hex-3-ulose 6-phosphate <=> D-fructose 6-phosphate [Kato 1977]; D-fructose 6-phosphate <=> D-arabino-hex-3-ulose 6-phosphate [Kato 1977]
KM in uncultured bacterium: 0.029 mM for D-arabino-hex-3-ulose 6-phosphate (pH 7.0, 30°C) [Kato 1977]; 0.67 mM for D-fructose 6-phosphate (pH 7.0, 30°C) [Kato 1977]
Specific activity in uncultured bacterium: 20 µmol/min/mg (pH 7.0, 30°C) [Kato 1977]
pH optimum in uncultured bacterium: 7.5 [Kato 1977]
Temperature optimum in uncultured bacterium: 30 °C [Kato 1977]

Protein in Thermococcus kodakarensis: bifunctional 3-hexulose-6-phosphate synthase/6-phospho-3-hexuloisomerase [Orita 2006]; studied in [Yurimoto 2009]
Natural substrates and products in Thermococcus kodakarensis: bifunctional 3-hexulose-6-phosphate synthase/6-phospho-3-hexuloisomerase is essential for the biosynthesis of ribulose 5-phosphate. The ribulose monophosphate pathway substitutes for the classical pentose phosphate pathway in Thermococcus kodakarensis [Orita 2006]; D-arabino-hex-3-ulose 6-phosphate -> D-fructose 6-phosphate [Yurimoto 2009]
Function in Thermococcus kodakarensis: physiological function (6-phospho-3-hexuloisomerase is a key enzyme catalyzing key exergonic reactions of the formaldehyde-fixing reaction and the isomerization of sugar phosphate in the ribulose monophosphate pathway) [Yurimoto 2009]
Variants in Thermococcus kodakarensis: deletion of bifunctional 3-hexulose-6-phosphate synthase /6-phospho-3-hexuloisomerase results in loss of growth in minimal medium, which can be recovered by addition of nucleosides to the medium [Orita 2006]
Names used in Thermococcus kodakarensis: 6-phospho-3-hexuloisomerase [Yurimoto 2009]; PHI [Yurimoto 2009]

Protein in Methylomonas aminofaciens: rmpB (Q9S0X3) [Yanase 1992]; studied in [Yurimoto 2009]
Natural substrates and products in Methylomonas aminofaciens: D-arabino-hex-3-ulose 6-phosphate -> D-fructose 6-phosphate [Yurimoto 2009]
Function in Methylomonas aminofaciens: physiological function (6-phospho-3-hexuloisomerase is a key enzyme catalyzing key exergonic reactions of the formaldehyde-fixing reaction and the isomerization of sugar phosphate in the ribulose monophosphate pathway) [Yurimoto 2009]
Application in Methylomonas aminofaciens: synthesis (production of D-[1-13C]fructose 6-phosphate from 13C-enriched formaldehyde and D-ribose 5-phosphate using 3-hexulose 6-phosphate synthase and 6-phospho-3-hexuloisomerase from Methylomonas aminofaciens and spinach ribose 5-phosphate isomerase) [Yanase 1992]
Names used in Methylomonas aminofaciens: 6-phospho-3-hexuloisomerase [Yurimoto 2009]; PHI [Yurimoto 2009]

Protein in Mycobacterium gastri MB19: rmpB (Q9LBW5) [Orita 2007]; studied in [Song 2010]
Natural substrates and products in Mycobacterium gastri MB19: D-arabino-hex-3-ulose 6-phosphate -> D-fructose 6-phosphate [Yurimoto 2009]
Substrates and products in Mycobacterium gastri MB19: D-arabino-3-hexulose 6-phosphate -> D-fructose 6-phosphate [Orita 2007]; D-arabino-3-hexulose 6-phosphate => D-fructose-6-phosphate [Song 2010]

Protein in Bacillus methanolicus / Brevibacillus brevis / Methanosarcina sp. / Methylobacillus flagellatus KT / Pyrococcus sp. / Thermococcus sp.: studied in [Yurimoto 2009]
Natural substrates and products in Bacillus methanolicus / Brevibacillus brevis / Methanosarcina sp. / Methylobacillus flagellatus KT / Pyrococcus sp. / Thermococcus sp.: D-arabino-hex-3-ulose 6-phosphate -> D-fructose 6-phosphate [Yurimoto 2009]
Function in Bacillus methanolicus / Brevibacillus brevis / Methanosarcina sp. / Methylobacillus flagellatus KT / Pyrococcus sp. / Thermococcus sp.: physiological function (6-phospho-3-hexuloisomerase is a key enzyme catalyzing key exergonic reactions of the formaldehyde-fixing reaction and the isomerization of sugar phosphate in the ribulose monophosphate pathway) [Yurimoto 2009]
Names used in Bacillus methanolicus / Brevibacillus brevis / Methanosarcina sp. / Methylobacillus flagellatus KT / Pyrococcus sp. / Thermococcus sp.: 6-phospho-3-hexuloisomerase [Yurimoto 2009]; PHI [Yurimoto 2009]

Protein in uncultured bacterium 77a: studied in [Kato 1977]
Substrates and products in uncultured bacterium 77a: D-arabino-hex-3-ulose 6-phosphate <=> D-fructose 6-phosphate [Kato 1977]; D-fructose 6-phosphate <=> D-arabino-hex-3-ulose 6-phosphate [Kato 1977]

Protein in Methanocaldococcus jannaschii: phi (Q58644) [Martinez-Cruz 2002]
Crystal structure in Methanocaldococcus jannaschii: diffraction to 2.0 A resolution. MJ1247 is an alpha/beta structure consisting of a five-stranded parallel beta-sheet flanked on both sides by alpha-helices, forming a three-layered alpha-beta-alpha sandwich. The fold represents the nucleotide binding motif of a flavodoxin type. Protein forms a tetramer in the crystal an in solution and each monomer has a folding similar to the isomerase domain of glucosamine 6-phosphate synthase [Martinez-Cruz 2002]
Cloning in Methanocaldococcus jannaschii: expression in Escherichia coli [Martinez-Cruz 2002]

Protein in Methylomonas aminofaciens 77a: rmpB (Q9S0X3) [Yanase 1992]
Natural substrates and products in Methylomonas aminofaciens 77a: D-arabino-hex-3-ulose 6-phosphate -> D-fructose 6-phosphate [Yurimoto 2009]

Protein in no activity in Hansenula polymorpha / no activity in Hansenula polymorpha DL-1 / no activity in Kloeckera sp. / no activity in Kloeckera sp. 2201: studied in [Kato 1977]

Natural substrates and products in Brevibacillus brevis S1 / Bacillus methanolicus MGA3: D-arabino-hex-3-ulose 6-phosphate -> D-fructose 6-phosphate [Yurimoto 2009]

Function in unnamed organism: physiological function (6-phospho-3-hexuloisomerase is a key enzyme catalyzing key exergonic reactions of the formaldehyde-fixing reaction and the isomerization of sugar phosphate in the ribulose monophosphate pathway) [Yurimoto 2009]

Protein in Bacillus subtilis 168: hxlB (P42404) [Witthoff 2015, Lessmeier 2015]

Protein in Methylotuvimicrobium alcaliphilum 20Z: hpi1 (G4T0K4), hpsi2 (G4T2U5) (hpsi2 (G4T2U5): hexulose-6-phosphate synthase, activity of EC 4.1.2.43, and isomerase) [Rozova 2017]

References:
[Taylor 2001] Taylor, E.J.; Charnock, S.J.; Colby, J.; Davies, G.J.; Black, G.W. Cloning, purification and characterization of the 6-phospho-3-hexulose isomerase YckF from Bacillus subtilis (2001), Acta Crystallogr. Sect. D, D57, 1138-1140.
[Kato 1977] Kato, N.; Ohashi, H.; Hori, T.; Tani, Y.; Ogata, K. Properties of 3-hexulose phosphate synthase and phospho-3-hexuloisomerase of a methanol-utilizing bacterium, 77a (1977), Agric. Biol. Chem., 41, 1133-1140.
[Orita 2007] Orita, I.; Sakamoto, N.; Kato, N.; Yurimoto, H.; Sakai, Y. Bifunctional enzyme fusion of 3-hexulose-6-phosphate synthase and 6-phospho-3-hexuloisomerase (2007), Appl. Microbiol. Biotechnol., 76, 439-445.
[Ferenci 1974] Ferenci, T.; Stroem, T.; Quayle, J.R. Purification and properties of 3-hexulose phosphate synthase and phospho-3-hexuloisomerase from Methylococcus capsulatus (1974), Biochem. J., 144, 477-486.
[Yanase 1992] Yanase, H.; Koike, Y.; Matsuzaki, K.; Kita, K.; Sato, Y.; Kato, N. Production of D-[1-13C]fructose 6-phosphate by a formaldehyde-fixing system in Methylomonas aminofaciens 77a (1992), Biosci. Biotechnol. Biochem., 56, 541-542.
[Yasueda 1999] Yasueda, H.; Kawahara, Y.; Sugimoto, S. Bacillus subtilis yckG and yckF encode two key enzymes of the ribulose monophosphate pathway used by methylotrophs, and yckH is required for their expression (1999), J. Bacteriol., 181, 7154-7160.
[Orita 2005] Orita, I.; Yurimoto, H.; Hirai, R.; Kawarabayasi, Y.; Sakai, Y.; Kato, N. The archaeon Pyrococcus horikoshii possesses a bifunctional enzyme for formaldehyde fixation via the ribulose monophosphate pathway (2005), J. Bacteriol., 187, 3636-3642.
[Orita 2006] Orita, I.; Sato, T.; Yurimoto, H.; Kato, N.; Atomi, H.; Imanaka, T.; Sakai, Y. The ribulose monophosphate pathway substitutes for the missing pentose phosphate pathway in the archaeon Thermococcus kodakaraensis (2006), J. Bacteriol., 188, 4698-4704.
[Martinez-Cruz 2002] Martinez-Cruz, L.A.; Dreyer, M.K.; Boisvert, D.C.; Yokota, H.; Martinez-Chantar, M.L.; Kim, R.; Kim, S. Crystal structure of MJ1247 protein from M. jannaschii at 2.0 A resolution infers a molecular function of 3-hexulose-6-phosphate isomerase (2002), Structure, 10, 195-204.
[Yurimoto 2009] Yurimoto, H.; Kato, N.; Sakai, Y. Genomic organization and biochemistry of the ribulose monophosphate pathway and its application in biotechnology (2009), Appl. Microbiol. Biotechnol., 84, 407-416.
[Song 2010] Song, Z.; Orita, I.; Yin, F.; Yurimoto, H.; Kato, N.; Sakai, Y.; Izui, K.; Li, K.; Chen, L. Overexpression of an HPS/PHI fusion enzyme from Mycobacterium gastri in chloroplasts of geranium enhances its ability to assimilate and phytoremediate formaldehyde (2010), Biotechnol. Lett., 32, 1541-1548.
[Witthoff 2015] Witthoff, S.; Schmitz, K.; Niedenfuehr, S.; Noeh, K.; Noack, S.; Bott, M.; Marienhagen, J. Metabolic engineering of Corynebacterium glutamicum for methanol metabolism (2015), Appl. Environ. Microbiol., 81, 2215-2225 .
[Lessmeier 2015] Lessmeier, L.; Pfeifenschneider, J.; Carnicer, M.; Heux, S.; Portais, J.C.; Wendisch, V.F. Production of carbon-13-labeled cadaverine by engineered Corynebacterium glutamicum using carbon-13-labeled methanol as co-substrate (2015), Appl. Microbiol. Biotechnol., 99, 10163-10176 .
[Rozova 2017] Rozova, O.N.; But, S.Y.; Khmelenina, V.N.; Reshetnikov, A.S.; Mustakhimov, I.I.; Trotsenko, Y.A. Characterization of two recombinant 3-hexulose-6-phosphate synthases from the halotolerant obligate methanotroph Methylomicrobium alcaliphilum 20Z (2017), Biochemistry (Moscow), 82, 176-185 .